MNXR105572: Amino Acid-Polyamine-Organocation (APC)

Reaction: L-homoserine [side 1] + L-phenylalanine [side 2] = L-homoserine [side 2] + L-phenylalanine [side 1]
Mass and charge balanced. Transport between compartments.
Compounds:
- L-homoserine (MNXM353; chebi:57476), C4H9NO3, charge 0, SMILES [NH3+][C@@H](CCO)C(=O)[O-]
- L-phenylalanine (MNXM741664; chebi:58095), C9H11NO2, charge 0, SMILES [NH3+][C@@H](CC1=CC=CC=C1)C(=O)[O-]
EC numbers: 2.A.3.8.1

The same reaction in each source database:
- BiGG r1625 (Amino Acid-Polyamine-Organocation (APC)): L-Phenylalanine [cytosol] + L-Homoserine [extracellular] = L-Homoserine [cytosol] + L-Phenylalanine [extracellular]
- VMH r1625: L-homoserine [cytosol] + L-phenylalanine [extracellular] => L-homoserine [extracellular] + L-phenylalanine [cytosol]
